MNXR154030: 4-methyl-pentanoyl-ACP malonyl-acyl-carrier-protein C-acyltransferase decarboxylating

Reaction: 4-methyl-pentanoyl-ACP + carboxyacetyl-[acyl-carrier protein] = 6-methyl-3-oxo-heptanoyl-ACP + CO2 + acyl carrier protein
Not balanced or not checked.
Compounds:
- 4-methyl-pentanoyl-ACP (MNXM1091968; biggM:4mpACP)
- carboxyacetyl-[acyl-carrier protein] (MNXM731937; chebi:17330), C3H3O3S*, charge 0, SMILES [*]SC(=O)CC(=O)O
- 6-methyl-3-oxo-heptanoyl-ACP (MNXM1092002; biggM:6m3ohACP)
- CO2 (MNXM13; chebi:16526), CO2, charge 0, SMILES O=C=O
- acyl carrier protein (named as in the source reaction)

The same reaction in each source database:
- BiGG 4METPAC (4-methyl-pentanoyl-ACP malonyl-acyl-carrier-protein C-acyltransferase decarboxylating): Acyl carrier protein + CO2 CO2 + 6-methyl-3-oxo-heptanoyl-ACP = H+ + Malonyl-[acyl-carrier protein] + 4-methyl-pentanoyl-ACP
